MNXR109883: R05847

Reaction: ajmalicine + NADP(+) = 2 H(+) + cathenamine + NADPH
Mass and charge balanced.
Compounds:
- ajmalicine (MNXM102409; chebi:142527), C21H25N2O3, charge 1, SMILES COC(=O)C1=CO[C@@H](C)[C@H]2C[NH+]3CCC4=C(NC5=CC=CC=C54)[C@@H]3C[C@H]12
- NADP(+) (MNXM5; chebi:58349), C21H25N7O17P3, charge -3, SMILES NC(=O)C1=CC=C[N+]([C@@H]2O[C@H](COP(=O)([O-])OP(=O)([O-])OC[C@H]3O[C@@H](N4C=NC5=C4N=CN=C5N)[C@H](OP(=O)([O-])[O-])[C@@H]3O)[C@@H](O)[C@H]2O)=C1
- H(+) (MNXM1; mnx:PROTON), H, charge 1, SMILES [H+]
- cathenamine (MNXM5660; chebi:3472), C21H22N2O3, charge 0, SMILES COC(=O)C1=CO[C@@H](C)C2=CN3CCC4=C(NC5=CC=CC=C54)[C@@H]3C[C@H]12
- NADPH (MNXM738702; chebi:57783), C21H26N7O17P3, charge -4, SMILES NC(=O)C1=CN([C@@H]2O[C@H](COP(=O)([O-])OP(=O)([O-])OC[C@H]3O[C@@H](N4C=NC5=C4N=CN=C5N)[C@H](OP(=O)([O-])[O-])[C@@H]3O)[C@@H](O)[C@H]2O)C=CC1

The same reaction in each source database:
- KEGG R05847: Cathenamine + NADPH + H+ <=> Ajmalicine + NADP+
- ModelSEED rxn04079 (R05847): NADPH + 2 H+ + Cathenamine = NADP + Ajmalicine
